Regulated entity: BLOC1S2
Type: protein
Organism: Homo sapiens
Identifier: Q6QNY1
Protein name: Biogenesis of lysosome-related organelles complex 1 subunit 2

Curated causal relations that act on it:
- TFEB (Transcription factor EB) increases the expression of BLOC1S2 by transcriptional regulation (indirect).
  Evidence (PMID 33176151): Genes responsive to high, sustained levels of nuclear TFEB induced by Torin treatment included CTSF, NPC2, BLOC1S3, and BLOC1S2, which function in lysosomal degradation, transport, and biogenesis; NDUFS4, NDUFA13, NDUFA8, NDUFA1, NDUFB10, and NDUFAF2, subunits of mitochondrial NADH dehydrogenase; PPARG and PPARGC1A, a nuclear receptor and co-factor regulating lipid metabolism; and BHLHE40 and BHLHE41, two transcriptional repressors (Figures 4B and 4D; Table S4).